Glycerophosphoglycerophosphates

SwissLipids class SLM:000389978.
Abbreviation: GPGP
Parent class: Glycerophospholipids
ChEBI: CHEBI:83195
Subclasses: Phosphatidylglycerophosphate